Organism: Pseudomonas aeruginosa PAO1
Location: Cytoplasmic
General function: regulation of transcription, DNA-templated
Specific function: nucleic acid binding, DNA binding

Protein: probable cold-shock protein (PA1159)